SBML model, repository sybila/biodivine-boolean-models: Body Segmentation in Drosophila 2013

Publication: PMID 23520449

Drosophila melanogaster, body segmentation

Compartments: extracellular; cytosol

Species
- SLP: symbol S_1; in extracellular; fixed
- WG_external: symbol S_6; in extracellular; fixed. WG_external is an external activator in the Body segmentation in drosophila 2013 model
- hh_external: symbol S_15; in extracellular; fixed. This is an external activator of the Body Segmentation in Drosophila 2013 paper
- CIA: symbol S_2; in cytosol; initial 0; levels 0-1. Transcriptional active form of CI in Drosophila Segmentation
- ptc: symbol S_3; in cytosol; initial 0; levels 0-1. Patched (ptc) membrane protein UniProt ID: P18502 Gene Name: ptc Gene ID: 35851
- WG_protein: symbol S_4; in cytosol; initial 0; levels 0-1
- CI_protein: symbol S_5; in cytosol; initial 0; levels 0-1. Cytosolic protein cubitus interruptus For more information: http://www.ncbi.nlm.nih.gov/mesh/?term=cubitus+interruptus
- en: symbol S_7; in cytosol; initial 0; levels 0-1. transcription factor Engrailed in drosophila segmentation
- wg: symbol S_8; in cytosol; initial 0; levels 0-1. Wingless UniProt ID: P09615 Gene Name: wg Gene ID: 34009
- hh: symbol S_9; in cytosol; initial 0; levels 0-1. Hedgehog (HH) segment polarity gene UniProt ID: Q02936 Gene Name: hh Gene ID: 42737
- PTC_protein: symbol S_10; in cytosol; initial 0; levels 0-1. Protein for the gene that expresses Transmembrane receptor proteins patched (PTC) in drosophila segmentation for more information: http://www.ncbi.nlm.nih.gov/mesh/67099744
- EN_protein: symbol S_11; in cytosol; initial 0; levels 0-1
- HH_protein: symbol S_12; in cytosol; initial 0; levels 0-1. Hedgehog Transcription factor for drosophila segmentation
- SMO: symbol S_13; in cytosol; initial 0; levels 0-1. Smoothened (SMO) UniProt ID: Q29NW6 Gene Name: smo Gene ID: 33196
- CIR: symbol S_14; in cytosol; initial 0; levels 0-1. Transcriptionally repressive form of CI protein in Drosophila segmentation
- ci: symbol S_16; in cytosol; initial 0; levels 0-1. Repressor protein gene CI Gene Name: cI Gene ID: 1261955
- PH: symbol S_17; in cytosol; initial 0; levels 0-1. Represents pH Phagocytosis (mouse) in coninfection for more info: http://www.ncbi.nlm.nih.gov/mesh/68010587 PH protein in the Drosophila segmentation model (2013)

Logical rules
- CIA: level 1 if S_15 = 1 and S_5 = 1 or S_5 = 1 and not (S_10 = 1); otherwise 0
   inputs: hh_external (activates), PTC_protein (inhibits), CI_protein (activates)
   CI_protein in conjunction with either hh_external or PTC_protein positively regulates CIA [1,2,3,4,5,6].
- ptc: level 1 if S_2 = 1 and not (S_14 = 1 or S_11 = 1); otherwise 0
   inputs: EN_protein (inhibits), CIR (inhibits), CIA (activates)
   CIA and EN_protein and not CIR positively regulate Ptc [1,2]
- WG_protein: level 1 if S_8 = 1; otherwise 0
   inputs: wg (activates)
   wg positively regulates WG_protein [1,2]
- CI_protein: level 1 if S_16 = 1; otherwise 0
   inputs: ci (activates)
   ci positively regulates CI_protein [1,2].
- en: level 1 if S_6 = 1 and not (S_1 = 1); otherwise 0
   inputs: SLP (inhibits), WG_external (activates)
   WG_external positively regulates En and SLP in conjunction negatively regulates En [1,2]
- wg: level 1 if S_8 = 1 and (S_1 = 1 or S_2 = 1) and not (S_14 = 1) or S_2 = 1 and S_1 = 1 and not (S_14 = 1); otherwise 0
   inputs: wg (activates), SLP (activates), CIR (inhibits), CIA (activates)
   CIA in conjunction with SLP and not CIR regulate Wg [1,2]. wg in conjunction with either CIA and SLP and not CIR regulates wg itself [1,2].
- hh: level 1 if S_11 = 1 and not (S_14 = 1); otherwise 0
   inputs: EN_protein (activates), CIR (inhibits)
   EN_protein positively regulates Hh, while CIR negatively regulates Hh [1,2]
- PTC_protein: level 1 if S_10 = 1 and not (S_15 = 1) or S_3 = 1; otherwise 0
   inputs: hh_external (inhibits), ptc (activates), PTC_protein (activates)
   ptc activates PTC_protein [1,2]. PTC_protein in conjunction with hh_external positively regulates PTC_protein [1,2].
- EN_protein: level 1 if S_7 = 1; otherwise 0
   inputs: en (activates)
   en positively regulates EN_protein [1,2]
- HH_protein: level 1 if S_9 = 1; otherwise 0
   inputs: hh (activates)
   hh positively regulates HH_protein [1,2]
- SMO: level 1 if S_15 = 1 or not (S_15 = 1 or S_10 = 1); otherwise 0
   inputs: hh_external (activates), PTC_protein (inhibits)
   PTC_protein positively regulates SMO. hh_external positively regulates SMO. [1,2,3]
- CIR: level 1 if S_5 = 1 and S_10 = 1 and not (S_15 = 1); otherwise 0
   inputs: hh_external (inhibits), PTC_protein (activates), CI_protein (activates)
   CI_protein and PTC_protein and hh_external work in conjunction to positively regulates CIR [1,2].
- ci: level 1 if not (S_11 = 1); otherwise 0
   inputs: EN_protein (inhibits)
   EN_protein positively regulates Ci [1,2,3].
- PH: level 1 if S_10 = 1 and S_15 = 1; otherwise 0
   inputs: hh_external (activates), PTC_protein (activates)
   PTC_protein in conjunction with hh_external positively regulates PH [1,2]